MNXR132987: reaction in the MetaNetX namespace

Reaction: 2-deoxyecdysone 22-phosphate + H2O = 2-deoxyecdysone + phosphate
Mass and charge balanced.
Compounds:
- 2-deoxyecdysone 22-phosphate (MNXM1094940; chebi:147386), C27H43O8P, charge -2, SMILES C[C@@H]([C@H]1CC[C@@]2(O)C3=CC(=O)[C@@H]4C[C@@H](O)CC[C@]4(C)[C@H]3CC[C@]12C)[C@@H](CCC(C)(C)O)OP(=O)([O-])[O-]
- H2O (WATER; mnx:WATER), H2O, charge 0, SMILES [H]O[H]
- 2-deoxyecdysone (MNXM739339; chebi:19566), C27H44O5, charge 0, SMILES C[C@H]([C@H](O)CCC(C)(C)O)[C@H]1CC[C@@]2(O)C3=CC(=O)[C@@H]4C[C@@H](O)CC[C@]4(C)[C@H]3CC[C@]12C
- phosphate (MNXM9; chebi:43474), HO4P, charge -2, SMILES [H]OP(=O)([O-])[O-]
EC numbers: 3.1.3

The same reaction in each source database:
- Rhea 63584: 2-deoxyecdysone 22-phosphate + H2O = 2-deoxyecdysone + phosphate
- SABIO-RK 6842: H2O + 2-Deoxyecdysone 22-phosphate = Phosphate + 2-Deoxyecdysone
